Equation: sn-glycerol 3-phosphocholine + H2O = sn-glycerol 3-phosphate + choline + H(+)
Left side:
- sn-glycerol 3-phosphocholine [choline alfoscerate]: CHEBI:16870; formula C8H20NO6P, charge 0; SMILES C[N+](C)(C)CCOP(=O)([O-])OC[C@H](O)CO
- H2O [water]: CHEBI:15377; formula H2O, charge 0; SMILES O
Right side:
- sn-glycerol 3-phosphate [sn-glycerol 3-phosphate(2−)]: CHEBI:57597; formula C3H7O6P, charge -2; SMILES O=P([O-])([O-])OC[C@H](O)CO
- choline: CHEBI:15354; formula C5H14NO, charge 1; SMILES C[N+](C)(C)CCO
- H(+) [hydron]: CHEBI:15378; formula H, charge 1; SMILES [H+]
Reaction SMILES (left to right): C[N+](C)(C)CCOP(=O)([O-])OC[C@H](O)CO.[H]O[H]>>O=P([O-])([O-])OC[C@H](O)CO.C[N+](C)(C)CCO.[H+]
Status: approved, chemically balanced.

Enzymes curated in Swiss-Prot (11 proteins, 9 organisms):
- Caldanaerobacter subterraneus subsp. tengcongensis (strain DSM 15242 / JCM 11007 / NBRC 100824 / MB4) (Thermoanaerobacter tengcongensis): UgpQ (Q8RB32; experimental; PMID:18214974)
- Mus musculus (Mouse): Gdpd5 (Q640M6; physiological direction left-to-right; experimental; PMID:18667693); Gpcpd1 (Q8C0L9; experimental; PMID:20576599)
- Saccharomyces cerevisiae (strain ATCC 204508 / S288c) (Baker's yeast): GDE1 (Q02979; physiological direction left-to-right; experimental; PMID:16141200)
- Candida albicans (strain SC5314 / ATCC MYA-2876) (Yeast): GDE1 (A0A1D8PNZ7; physiological direction left-to-right; curator inference; PMID:24114876)
- Eremothecium gossypii (strain ATCC 10895 / CBS 109.51 / FGSC 9923 / NRRL Y-1056) (Yeast) (Ashbya gossypii): GDE1 (Q74ZH9; physiological direction left-to-right; by similarity)
- Gallus gallus (Chicken): GDPD5 (Q3KTM2; physiological direction left-to-right; by similarity)
- Homo sapiens (Human): GDPD5 (Q8WTR4; physiological direction left-to-right; by similarity); GPCPD1 (Q9NPB8; by similarity)
- Rattus norvegicus (Rat): Gpcpd1 (Q80VJ4; by similarity)
- Schizosaccharomyces pombe (strain 972 / ATCC 24843) (Fission yeast): gde1 (Q9C104; physiological direction left-to-right; by similarity)

Literature: PMID:16141200, PMID:20576599, PMID:18667693

Enzyme classification: EC 3.1.4.2, glycerophosphocholine phosphodiesterase
Gene Ontology function: GO:0047389 glycerophosphocholine phosphodiesterase activity
Cross-references: MetaCyc 3.1.4.2-RXN; Reactome R-HSA-1483116.3; Reactome R-HSA-6814132.2; KEGG R01030
Rhea entry RHEA:16061.
